Organism: Aspergillus oryzae (strain ATCC 42149 / RIB 40) (Yellow koji mold)

Member: Probable NAD(P)H-dependent D-xylose reductase xyrA, gene xyrA, UniProt Q2UKD0, EC 1.1.1.430, 1.1.1.431
  D-xylose + NADH + H(+) => xylitol + NAD(+) [RHEA:27441]
  D-xylose + NADPH + H(+) => xylitol + NADP(+) [RHEA:27445]
  Function: Catalyzes the initial reaction in the xylose utilization pathway by reducing D-xylose into xylitol. Xylose is a major component of hemicelluloses such as xylan. Most fungi utilize D-xylose via three enzymatic reactions, xylose reductase (XR), xylitol dehydrogenase (XDH), and xylulokinase, to form xylulose 5-phosphate, which enters pentose phosphate pathway.
  Evidence for the pathway: by similarity

Pathway: D-xylose degradation (carbohydrate metabolism) in Aspergillus oryzae (strain ATCC 42149 / RIB 40) (Yellow koji mold).
